PEPD (peptidase D)
Signalling relations curated in SPIKE. Organism: Homo sapiens.

- Interacts with: ATXN1 (IP) [PMID 16713569]